Prostaglandin E2 receptor EP4 subtype (gene PTGER4, UniProt P35408, HMDBP02789, locus 5p13.1); also called PGE receptor EP4 subtype, PGE2 receptor EP4 subtype, Prostanoid EP4 receptor

Organism: Homo sapiens
Type: enzyme
Location: Cell membrane; Multi-pass membrane protein
General function: Involved in G-protein coupled receptor protein signaling pathway
Specific function: Receptor for prostaglandin E2 (PGE2). The activity of this receptor is mediated by G(s) proteins that stimulate adenylate cyclase. Has a relaxing effect on smooth muscle. May play an important role in regulating renal hemodynamics, intestinal epithelial transport, adrenal aldosterone secretion, and uterine function
Domains: 7tm_1 (PF00001)

Associated metabolites
Aldosterone; Prostaglandin E2; Misoprostol (PMID 16039053, 18472336, 12097143, 9313928, 11602631, 11993717)

Gene Ontology
Component: intrinsic to membrane; integral to membrane; membrane part; cell part
Function: prostaglandin e receptor activity; prostaglandin receptor activity; prostanoid receptor activity; icosanoid receptor activity; g-protein coupled receptor activity; receptor activity; transmembrane receptor activity; molecular transducer activity; signal transducer activity
Process: cell surface receptor linked signaling pathway; signaling; signaling pathway; g-protein coupled receptor protein signaling pathway

References
PMID 15489334, PMID 8163486, PMID 8250933, PMID 8661119, PMID 8862514, PMID 16424369